Chitin-NAc-D-glucono-1-5-lactone (cpd36917) in ModelSEED biochemistry

formula C32H51N4O21R, charge 0; SMILES *O[C@H]1[C@H](O)[C@@H](NC(C)=O)[C@H](O[C@H]2[C@H](O)[C@@H](NC(C)=O)[C@H](O[C@H]3[C@H](O)[C@@H](NC(C)=O)[C@H](O[C@H]4[C@H](O)[C@@H](NC(C)=O)C(=O)O[C@@H]4CO)O[C@@H]3CO)O[C@@H]2CO)O[C@@H]1CO

Synonyms: [(1->4)-beta-N-acetyl-D-glucosaminyl]n-(1->4)-2-(acetylamino)-2-deoxy-D-glucono-1,5-lactone

MetaCyc Chitin-NAc-D-glucono-1-5-lactone

Formed in:
- O2 + CHITIN + Donor-H2 <=> H2O + Acceptor + Chitodextrins + Chitin-NAc-D-glucono-1-5-lactone (rxn46805, EC 1.14.99.53)
Consumed in:
- H2O + Chitin-NAc-D-glucono-1-5-lactone <=> H+ + Chitin-NAc-2-deoxy-2-amino-D-gluconate (rxn44818)